One subsystem of Sco-GEM, a genome-scale metabolic model of Streptomyces coelicolor A3(2): 7 reactions and 13 genes.
The model file names no subsystems; reactions are grouped by the subsystem or pathway that their identifiers have in BiGG, VMH, KEGG or MetaCyc, so a group may be only a fragment of its pathway.

reaction | equation | compartment | EC | gene rule | PMID
(R)-3-Hydroxybutanoate:NAD+ oxidoreductase | (R)-3-Hydroxybutanoate + NAD+ <-> Acetoacetate + H+ + NADH | cytoplasm | 1.1.1.30 | 2SCG2.25c [SCO1012] | -
butanal:NAD+ oxidoreductase (CoA-acylating) | butan-1-al + CoA + NAD+ <-> Butanoyl-CoA + H+ + NADH | cytoplasm | 1.2.1.10, 1.2.1.57, 1.2.1.87 | - | -
acetate CoA-transferase | Acetate + Butanoyl-CoA -> Acetyl-CoA + butanoate | cytoplasm | 2.8.3.1, 2.8.3.8 | SCO6702 | -
Butanoate:CoA ligase (AMP-forming) | ATP + butanoate + CoA -> AMP + Butanoyl-CoA + Diphosphate | cytoplasm | 6.2.1.2 | SC2G5.16 [SCO6195] | -
3-hydroxybutyryl-CoA dehydrogenase | (S)-3-Hydroxybutanoyl-CoA + NADP+ <-> Acetoacetyl-CoA + H+ + NADPH | cytoplasm | 1.1.1.157 | SCBAC19F3.11 [SCO0984] or SCI35.13 [SCO1591] or SCH69.04c [SCO3834] or 2SC6G5.29 [SCO5385] or SCO6475 | -
HCO3 equilibration reaction | CO2 + H2O <-> H+ + Bicarbonate | cytoplasm | 4.2.1.1 | SC4A10.26 [SCO2093] or SCH5.25 [SCO3562] or SCH35.03 [SCO3721] or SC9B1.02c [SCO6055] | -
(S,S)-butanediol dehydrogenase;[(S,S)-2,3-butanediol-forming]-(S)-acetoin reductase;(S)-acetoin reductase [(S,S)-2,3-butanediol forming];[(S)-acetoin forming]-(S,S)-2,3-butanediol dehydrogenase | (S,S)-2,3-butanediol + NAD+ <-> (S)-acetoin + H+ + NADH | cytoplasm | 1.1.1.76 | G_SCO0256 [SCO0256] | -

Genes: SCO6702, 2SCG2.25c, SC2G5.16, SCBAC19F3.11, SCI35.13, SCH69.04c, 2SC6G5.29, SCO6475, SC4A10.26, SCH5.25, SCH35.03, SC9B1.02c, G_SCO0256

Subsystem: Butanoate metabolism